A drug

Properties
  Formula: C809H1301N229O240S5
  Exact mass: 18224.5242
  Mol weight: 18235.71
  Type: Peptide
  Sequence: APPRLICDSR VLERYLLEAK EAENITTGCA EHCSLNENIT VPDTKVNFYA WKRMEVGQQA VEVWQGLALL SEAVLRGQAL LVNSSQPWEP LQLHVDKAVS GLRSLTTLLR ALGAQKEAIS PPDAASAAPL RTITADTFRK LFRVYSNFLR GKLKLYTGEA CRTGD (Disulfide bridge: 7-161, 29-33)

Efficacy
  Anti-anemic, Erythropoietin receptor agonist

Diseases
  Anemia due to chronic kidney disease

Targets
  EPOR

Pathways of the targets
  Cytokine-cytokine receptor interaction (hsa04060)
  JAK-STAT signaling pathway (hsa04630)

The drug described above: Epoetin beta pegol (genetical recombination) (JAN)
KEGG drug D09998
Also called: Methoxy polyethylene glycol - epoetin beta; Mircera (TN)

Classification
  Anatomical Therapeutic Chemical (ATC) classification > B BLOOD AND BLOOD FORMING ORGANS > B03 ANTIANEMIC PREPARATIONS > B03X OTHER ANTIANEMIC PREPARATIONS > B03XA Other antianemic preparations > B03XA03 Methoxy polyethylene glycol-epoetin beta
  USP drug classification > Blood Products and Modifiers > Erythropoiesis Promoters > Erythropoiesis-Stimulating Agents > Methoxy Polyethylene Glycol-Epoetin Beta
  Therapeutic category of drugs in Japan > 3  Agents affecting metabolism > 39  Other agents affecting metabolism > 399  Miscellaneous > 3999  Others
  Target-based classification of drugs > Signaling molecules and receptors > Cytokine receptors > CSF and other factor receptors > EPOR
  New drug approvals in the USA [br08319.html] > New molecular entities and new therapeutic biological products
  New drug approvals in Europe [br08329.html] > European public assessment reports (EPAR) authorised medicine
  New drug approvals in Japan [br08318.html] > Drugs with new active ingredients
  New drug approvals in the USA, Europe and Japan [br08328.html] > Approval dates by FDA, EMA and PMDA

Comment
  See erythropoietin [hsa:2056]
  Continuous erythropoietin receptor activator
  Therapeutic category: 3999
  ATC code: B03XA03
  Product: D09998<JP/US>

Cross-references
  CAS: 677324-53-7
  PubChem: 135626719
